Organism: Homo sapiens

Complexes listed under this subunit:
- [this subunit] x2 [PDB; PDB:4gwm, PDB:7aq1]

Subunit: MEP1B